Pathway figure: Identification of Potential miRNA–mRNA Regulatory Network Associated with Growth and Development of Hair Follicles in Forest Musk Deer
Paper: Identification of Potential miRNA–mRNA Regulatory Network Associated with Growth and Development of Hair Follicles in Forest Musk Deer. Wen-Hua Qi, et al. Animals (Basel). 2023 Dec;13(24). PMC10740511, F5
Text mining of the figure suggests these Homo sapiens genes: MIR5100, MIR422A, DVL1, RBPJL, DTX4, JAG2, MAML2, DVL3, PSEN2, KAT2A, NUMB, PSEN1, EP300, MFNG, DTX3, CTBP2, KAT2B, NOTCH4, NCSTN, NOTCH3, DBX1, DVL2, HDAC2, NOTCH2, CREBBP, NOTCH1, NUMBL, DTX2, SNW1, DTX3L, NCOR2, HES5

Caption: DEmiRNA and target gene interaction network related to HF growth and development of FMD in the melanogenesis pathway
